Organism: Mus musculus
Source: miRTarBase
Content: experimentally tested microRNA to target interactions; genes are those of the organism named

Weak evidence from HITS-CLIP聽, PMID 24038734 (1):
Tnfrsf10b

microRNA: hsa-miR-631
